MNXR194875: glycerophosphocholine cholinephosphodiesterase

Reaction: 3 H(+) (MNXM1) + phosphocholine (MNXM229) + 4-nitrophenol (MNXM526) = p-nitrophenylphosphocholine (MNXM66249) + H2O (WATER)
Mass and charge balanced.
Compounds:
- H(+) (MNXM1; mnx:PROTON), H, charge 1, SMILES [H+]
- phosphocholine (MNXM229; chebi:295975), C5H13NO4P, charge -1, SMILES C[N+](C)(C)CCOP(=O)([O-])[O-]
- 4-nitrophenol (MNXM526; chebi:57917), C6H4NO3, charge -1, SMILES O=[N+]([O-])C1=CC=C([O-])C=C1
- p-nitrophenylphosphocholine (MNXM66249; chebi:55394), C11H18N2O6P, charge 1, SMILES C[N+](C)(C)CCOP(=O)(O)OC1=CC=C([N+](=O)[O-])C=C1
- H2O (WATER; mnx:WATER), H2O, charge 0, SMILES [H]O[H]
EC numbers: 3.1.4.38 (glycerophosphocholine cholinephosphodiesterase)

The same reaction in each source database:
- SABIO-RK 15432: H2O + 4-Nitrophenyl phosphocholine = Choline phosphate + p-Nitrophenol
